Automatic matches of the figure's words to Homo sapiens gene names (unchecked): TRAF6, NFATC1, SYK, BTK, TEC, OSCAR
Automatic matches of the figure's words to Mus musculus gene names (unchecked): Traf6, Nfatc1, Syk, Btk, Tec, Oscar

Caption: Overview of the osteoclast signaling network. A schematic representation of ITAM-mediated costimulatory signal in the RANKL-induced TRAF6 signaling pathway of osteoclast differentiation. In osteoclast precursors, phosphorylation of ITAM stimulated by immunoreceptors and RANKL–RANK interaction recruits the Syk family kinases, thus activating phospholipase Cγ (PLCγ), Bruton’s tyrosine kinase (BTK), as well as Tec kinases. They augment the calcium influx required for the activation of NFATc1. NFATc1 subsequently migrates to the nucleus, where it binds to its gene promoter and triggers an auto-amplifying feedback loop. Calcium signals in osteoclast precursors are provided by the ITAM-bearing proteins, Fc receptor γ subunit, and its functional analog DNAX activation protein of 12 kDa (DAP12). FcRγ-chain is associated with the immunoglobulin (Ig)-like receptors, such as osteoclast-associated receptor (OSCAR) and paired Ig-like receptor-A (PIR-A). DAP12 is associated with its signaling counterpart, triggering receptor expressed on myeloid cell-2 (TREM-2), and signal-regulatory protein β1 (SIRPβ1).
Paper: Fc Gamma Receptors as Regulators of Bone Destruction in Inflammatory Arthritis. Yuyue Zuo, et al. Front Immunol. 2021;12:688201. PMC8262610, F2
Pathway figure: Fc Gamma Receptors as Regulators of Bone Destruction in Inflammatory Arthritis
